acetylene degradation (anaerobic) (MetaCyc pathway; reactions matched in BKMS-react)

1. a primary alcohol + NAD+ = an aldehyde + NADH + H+
   enzyme: alcohol dehydrogenase (EC 1.1.1.1) [Homo sapiens ADH1A, ADH1B, ADH1C, ADH6, ADH7, ADH5; Mus musculus Adh1, Adh7, Adh5; Saccharomyces cerevisiae S288C ADH1, ADH2, ADH3, ADH4, ADH5, SFA1; Escherichia coli K-12 yiaY, adhE, adhP, eutG, frmA; Arabidopsis thaliana ADH1, At1g22430, At1g22440, At1g32780, At1g64710, At4g22110, At5g24760, At5g42250, ADH2]; L-threonine 3-dehydrogenase (EC 1.1.1.103) [Mus musculus Tdh; Escherichia coli K-12 yiaY, tdh; Bacillus subtilis subsp. subtilis str. 168 tdh]; D-arabinitol 4-dehydrogenase (EC 1.1.1.11); L-iditol 2-dehydrogenase (EC 1.1.1.14) [Homo sapiens SORD; Mus musculus Sord; Bacillus subtilis subsp. subtilis str. 168 gutB]; mannitol-1-phosphate 5-dehydrogenase (EC 1.1.1.17) [Escherichia coli K-12 mtlD; Bacillus subtilis subsp. subtilis str. 168 mtlD]; carbonyl reductase (NADPH) (EC 1.1.1.184) [Homo sapiens CBR1, CBR3, DHRS4; Mus musculus Cbr1, Cbr2, Cbr3, Dhrs4]; long-chain-alcohol dehydrogenase (EC 1.1.1.192); alcohol dehydrogenase (NADP+) (EC 1.1.1.2) [Homo sapiens AKR1A1, AKR7A3; Mus musculus Akr1a1; Saccharomyces cerevisiae S288C ADH6, ADH7, YPR1; Escherichia coli K-12 ahr, dkgA, dkgB, gpr, yahK, yeaE, yqhD]; 1,3-propanediol dehydrogenase (EC 1.1.1.202); aldose reductase (EC 1.1.1.21) [Homo sapiens AKR1B1; Mus musculus Akr1b7, Akr1b8, Akr1b1; Saccharomyces cerevisiae S288C GRE3]; methanol dehydrogenase (EC 1.1.1.244); cyclohexanol dehydrogenase (EC 1.1.1.245); 3-methylbutanal reductase (EC 1.1.1.265) [Saccharomyces cerevisiae S288C GRE2]; S-(hydroxymethyl)glutathione dehydrogenase (EC 1.1.1.284) [Homo sapiens ADH5; Mus musculus Adh5; Saccharomyces cerevisiae S288C SFA1; Escherichia coli K-12 frmA; Arabidopsis thaliana ADH2]; S-(hydroxymethyl)mycothiol dehydrogenase (EC 1.1.1.306); (R,R)-butanediol dehydrogenase (EC 1.1.1.4) [Homo sapiens SORD; Saccharomyces cerevisiae S288C BDH1; Bacillus subtilis subsp. subtilis str. 168 bdhA]; D-xylose reductase (NADPH) (EC 1.1.1.431) [Saccharomyces cerevisiae S288C GRE3]; glycerol dehydrogenase (EC 1.1.1.6) [Escherichia coli K-12 gldA]; alcohol dehydrogenase [NAD(P)+] (EC 1.1.1.71) [Homo sapiens CBR1; Mus musculus Cbr1]; octanol dehydrogenase (EC 1.1.1.73); lactaldehyde reductase (EC 1.1.1.77) [Escherichia coli K-12 fucO]; methylglyoxal reductase (NADH) (EC 1.1.1.78) [Saccharomyces cerevisiae S288C ADH1]; isopropanol dehydrogenase (NADP+) (EC 1.1.1.80); (R)-specific secondary alcohol dehydrogenase (NADH) (EC 1.1.1.B4)
   note: general reaction   NADP+ (ec 1.1.1.71, see R00625); NADP+ (ec 1.1.1.71, see R00746); natural substrates
   ids: KEGG R00623,R00754,R07326; MetaCyc ALCOHOL-DEHYDROG-GENERIC-RXN,ALCOHOL-DEHYDROG-RXN,ALCOHOL-DEHYDROGENASE-NADP+-RXN_WOP; SABIO-RK 597; BRENDA BR29164,BS139564,BS405084
2. acetaldehyde + CoA + NAD+ = acetyl-CoA + NADH + H+
   enzyme: acetaldehyde dehydrogenase (acetylating) (EC 1.2.1.10) [Escherichia coli K-12 mhpF, adhE, eutE]; hexadecanal dehydrogenase (acylating) (EC 1.2.1.42); butanal dehydrogenase (EC 1.2.1.57); propanal dehydrogenase (CoA-propanoylating) (EC 1.2.1.87)
   note: natural substrates
   ids: KEGG R00228; MetaCyc ACETALD-DEHYDROG-RXN; SABIO-RK 163; BRENDA BR36771
3. acetaldehyde = acetylene + H2O
   enzyme: acetylene hydratase (EC 4.2.1.112)
   note: natural substrates
   ids: KEGG R05380; MetaCyc R141-RXN; BRENDA BR48808
4. ATP + acetate = ADP + acetyl phosphate
   enzyme: acetate kinase (EC 2.7.2.1) [Escherichia coli K-12 ackA, eutP, eutQ; Bacillus subtilis subsp. subtilis str. 168 ackA]; propionate kinase (EC 2.7.2.15) [Escherichia coli K-12 tdcD]; carbamate kinase (EC 2.7.2.2) [Escherichia coli K-12 allK]; phosphoribosylglycinamide formyltransferase 1 (EC 2.1.2.2) [Homo sapiens GART; Mus musculus Gart; Saccharomyces cerevisiae S288C ADE8; Escherichia coli K-12 purN; Arabidopsis thaliana PUR3; Bacillus subtilis subsp. subtilis str. 168 purN]
   note: natural substrates
   ids: KEGG R00315; MetaCyc ACETATEKIN-RXN; SABIO-RK 71; BRENDA BR47820
5. acetyl-CoA + phosphate = CoA + acetyl phosphate
   enzyme: phosphate butyryltransferase (EC 2.3.1.19) [Bacillus subtilis subsp. subtilis str. 168 yqiS]; phosphate propanoyltransferase (EC 2.3.1.222); phosphate acetyltransferase (EC 2.3.1.8) [Escherichia coli K-12 eutD, pta; Bacillus subtilis subsp. subtilis str. 168 pta]
   note: natural substrates
   ids: KEGG R00230; MetaCyc PHOSACETYLTRANS-RXN; SABIO-RK 72; BRENDA BR44082
Gene names in square brackets are Swiss-Prot proteins with that EC number.